A KEGG ortholog group

Functional classification:
KEGG Orthology (KO) > Brite Hierarchies > Protein families: genetic information processing > Transcription factors
Transcription factors > Eukaryotic type > Zinc finger > Cys6 metabolic regulators in fungi

Name of this ortholog: C6 transcription factor AsaR
KEGG ortholog K23629
Symbol: ASAR

References:
Lebar MD et al. Identification and functional analysis of the aspergillic acid gene cluster in Aspergillus flavus. Fungal Genet Biol 116:14-23 (2018) PMID:29674152
